PLAGL2 (Homo sapiens): relations recorded in Comparative Toxicogenomics Database
Pathway Commons computed the links between genes from records about chemicals. Many just mean that two genes share a chemical or a treatment in the cited papers.

PLAGL2 has its expression controlled by NOG [PMID 27188386].
PLAGL2 is affected by 17beta-estradiol [PMID 23019147]; 2-methylcholine [PMID 21179406]; Arsenic Trioxide [PMID 20458559]; CGP 52608 [PMID 28238834]; Delta(9)-tetrahydrocannabinol [PMID 29691375]; Zinc deficiency [PMID 18593933]; acrylamide [PMID 32763439]; aflatoxin B1 [PMID 19770486, 22100608, 27153756]; all-trans-retinoic acid [PMID 33167477]; arsenite(3-) [PMID 23974009]; benzo[a]pyrene [PMID 27901495, 32234424]; cadmium atom [PMID 35301059]; cisplatin [PMID 27594783]; copper(II) sulfate [PMID 19549813]; coumarin [PMID 35688186]; cyclosporin A [PMID 25562108]; dicrotophos [PMID 28302478]; dorsomorphin [PMID 27188386]; lead(0) [PMID 28903495]; leflunomide [PMID 28988120]; menadione [PMID 20044591]; methylmercury chloride [PMID 28001369]; nickel atom [PMID 25583101]; protein kinase inhibitor [PMID 28003376]; sunitinib [PMID 31533062].
PLAGL2 is affected by temozolomide [PMID 31758290]; trichostatin A [PMID 15901671, 24935251, 26272509, 27188386]; valproic acid [PMID 15901671, 23179753, 26272509, 27188386, 28001369, 29154799].
PLAGL2 is in a complex with RORA.